# PflR regulon

Organism: Shewanella sediminis HAW-EB3
Source: RegPrecise 3
Regulator type: Transcription factor
Regulation mode: activator (repressor)
Size: 5 genes in 4 operons
Method: comparative genomics reconstruction; positions are relative to the first gene's start codon

Regulated operons:
Operon focA
  Site: CATCAATGTACTTGATA at -161 (score 5.2)
  focA (Ssed_1710): Formate efflux transporter (TC 2.A.44 family)
Operon pflR
  Site: TATCAATTTTATTGATA at -61 (score 5.9)
  pflR (Ssed_1712): Predicted transcriptional regulator for formate metabolism, LysR family
Operon pflX
  Site: ATTCAAGATTATTGATA at -275 (score 5.2)
  pflX (Ssed_1709): hypothetical protein
Operon pflB-pflA
  Site: TATCAATTTTAATGATA at -536 (score 5.5)
  pflB (Ssed_1708): Pyruvate formate-lyase (EC 2.3.1.54)
  pflA (Ssed_1707): Pyruvate formate-lyase activating enzyme (EC 1.97.1.4)

Biological process: Formate metabolism
Effector: Formate
Regulator family: LysR
Regulator locus tag: Ssed_1712
Regulog: PflR - Shewanellaceae
